Ortholog: cell division protein FtsN
KEGG ortholog K03591
Symbol: ftsN

[Functional classification]
- KEGG Orthology (KO) > Brite Hierarchies > Protein families: genetic information processing > Chromosome and associated proteins
- Chromosome and associated proteins > Prokaryotic type > Chromosome partitioning proteins > Divisome proteins

[Genes in model organisms]
- Escherichia coli K-12 MG1655: ftsN

[Cross-references]
- COG: COG3087

[References]
- Errington J et al. Cytokinesis in bacteria. Microbiol Mol Biol Rev 67:52-65, table of contents (2003) doi:10.1128/MMBR.67.1.52-65.2003
